Cytochrome P450 85A2 (CYP85A2, UniProt Q940V4)

Organism: Arabidopsis thaliana
EC: 1.14.-.-

Function:
Catalyzes the C6-oxidation step in brassinosteroids biosynthesis. Converts 6-deoxocastasterone to castasterone, and castasterone to brassinolide. May also convert 6-deoxoteasterone to teasterone, 3-dehydro-6-deoxoteasterone to 3-dehydroteasterone, and 6-deoxotyphasterol to typhasterol.

Reactions catalysed:
6-Deoxocathasterone => Teasterone
6-Deoxoteasterone => Teasterone
Teasterone => 7-Oxateasterone
3-Dehydro-6-deoxo-teasterone => 3-Dehydroteasterone
6-Deoxotyphasterol => 2-Deoxycastasterone
2-Deoxycastasterone => 7-Oxatyphasterol
6-Deoxocastasterone => 6a-Hydroxycastasterone
6a-Hydroxycastasterone => Castasterone
Castasterone => Brassinolide